superpathway of guanosine nucleotides de novo biosynthesis I

Organism: Arabidopsis thaliana
Source: AraCyc PMN 17

Identifier: PWY-7228
Pathway class: Purine Nucleotide De Novo Biosynthesis
Sub-pathways: guanosine deoxyribonucleotides de novo biosynthesis I; guanosine ribonucleotides de novo biosynthesis
Linked pathways: IMP -> Inosine-5'-phosphate Biosynthesis

Reaction steps:
[guanosine ribonucleotides de novo biosynthesis]
1. IMP + H2O + NAD+ <=> XMP + NADH + H+ (EC 1.1.1.205; IMP-DEHYDROG-RXN)
   enzyme: IMP dehydrogenase, encoded by AT1G79470, AT1G16350
2. XMP + H2O + L-glutamine + ATP => 2 H+ + L-glutamate + GMP + pyrophosphate + AMP (EC 6.3.5.2; GMP-SYN-GLUT-RXN)
   enzyme: GMP synthase (glutamine-hydrolyzing), encoded by AT1G63660
3. ATP + GMP <=> ADP + GDP (EC 2.7.4.8; GUANYL-KIN-RXN)
   enzyme: guanylate kinase, encoded by AT3G06200, AT3G57550
   enzyme: guanylate kinase, encoded by AGK1 (AT2G41880); evidence: PMID 10632732. Note: The cDNA encoding a guanylate kinase (AGK) was isolated and partially characterized from Arabidopsis thaliana. The gene (At2g41880, AGK-1) was expressed in all tissues investigated but found to be especially high in roots and leaves. The molecular function of catalyzing the reversible Mg2+-dependent transfer of the terminal phosphoryl group from ATP to GMP, or dGMP was confirmed by recombinant expression of the gene in E. coli. In addition, the AGK-1 rescued a guanylate kinase deficient mutant of yeast [PMID 10632732].
4. ATP + GDP => ADP + GTP (EC 2.7.4.6; GDPKIN-RXN)
   enzyme: nucleoside-diphosphate kinase, encoded by AT5G63310; evidence: PMID 15465053, 15561724, 12506203, 15927941. Note: The cDNA encoding nucleoside diphosphate kinase 2 (AtNDK-2) was identified from Arabidopsis thaliana and recombinant expressed in E. coli. The molecular function of catalyzing the exchange transfer of a γ-phosphoryl group from a nucleoside triphosphate to a nucleoside diphosphate was confirmed with purified recombinant protein and the structure and mode of action demonstrated in the crystallized protein [PMID 15465053]. AtNDK-2 has been shown to be involved in the phytochrome mediated growth and developmental processes by interacting with the C-terminal domain of phytochrome A (PhyA) [PMID 15561724]. In addition AtNDK-2 takes part in cellular redox regulation by interacting with activated mitogen-activated protein kinases (MAPKs) conferring tolerance to environmental stresses such as reactive oxygen species (ROS) accumulation [PMID 12506203]. Furthermore, AtNDK-2 has been reported to be involved in auxin-regulated processes, particularly through the mediation of polar auxin transport [PMID 15927941].
[guanosine deoxyribonucleotides de novo biosynthesis I]
5. GDP + a reduced thioredoxin => dGDP + an oxidized thioredoxin + H2O (EC 1.17.4.1; GDPREDUCT-RXN)
   enzyme: ribonucleoside-diphosphate reductase, encoded by AT5G40942.1
   enzyme: GDP reductase, encoded by AT3G23580.1
6. ATP + dGDP => ADP + dGTP (EC 2.7.4.6; DGDPKIN-RXN)
   enzyme: dGDP kinase, encoded by AT4G09320.1

Genes (10): AT1G79470, AT1G16350, AT1G63660, AT3G06200, AGK2, GK-1, NDPK2, RNR2B, RNR2A, NDPK1
